kinesin family member 23
KEGG ortholog K17387
Symbol: KIF23

[Pathways]
- Motor proteins (map04814)
- MicroRNAs in cancer (map05206)

[Diseases]
- Congenital dyserythropoietic anemia (H00917)

[Functional classification]
- KEGG Orthology (KO) > Brite Hierarchies > Protein families: genetic information processing > Membrane trafficking
- KEGG Orthology (KO) > Brite Hierarchies > Protein families: genetic information processing > Chromosome and associated proteins
- KEGG Orthology (KO) > Brite Hierarchies > Protein families: signaling and cellular processes > Cytoskeleton proteins
- Membrane trafficking > Endosome - Golgi transport > Rab GTPases and associated proteins > Rab associated proteins
- Chromosome and associated proteins > Eukaryotic type > Centrosome formation proteins > Spindle formation proteins
- Cytoskeleton proteins > Eukaryotic cytoskeleton proteins > Microtubules > Tubulin-binding proteins > Kinesins

[Genes in model organisms]
- Homo sapiens (human): KIF23
- Mus musculus (house mouse): Kif23
- Drosophila melanogaster (fruit fly): pav
- Caenorhabditis elegans (nematode): zen-4
- Rattus norvegicus (rat): Kif23
- Danio rerio (zebrafish): kif23

[Cross-references]
- GO: 0003777

[References]
- Miki H et al. Analysis of the kinesin superfamily: insights into structure and function. Trends Cell Biol 15:467-76 (2005) doi:10.1016/j.tcb.2005.07.006
- Kamijo K et al. Dissecting the role of Rho-mediated signaling in contractile ring formation. Mol Biol Cell 17:43-55 (2006) doi:10.1091/mbc.E05-06-0569
